ST3GAL5 (Homo sapiens): relations recorded in Recon X
These relations were computed from reaction records, so a cited paper may support only one of the underlying steps.

ST3GAL5 catalyses a step that follows the step catalysed by B3GNT3 [PMID 9822625]; SLC35A1 [PMID 8333853, 8611500, 8920913, 9010752, 9644260, 9822625 and 10 more].
ST3GAL5 catalyses a step that precedes the step catalysed by CHPT1 [PMID 9822625, 10191259, 12221122]; SLC35A1 [PMID 8333853, 8611500, 8920913, 9010752, 9644260, 9822625 and 10 more]; ST8SIA1 [PMID 7937974, 8058740, 8195250, 9199191, 9822625].
ST3GAL5 controls consumption of CMP-N-acetyl-beta-neuraminate(2-) [PMID 3064817, 8333853, 8611500, 8920913, 9822625, 10206952 and 7 more].
ST3GAL5 controls production of alpha-N-acetylneuraminosyl-(2->3)-beta-D-galactosyl-(1->4)-beta-D-glucosyl-(1<->1')-N-acylsphingosine(1-) [PMID 9822625, 10764824, 11030748, 16934889, 23290777, 34917767 and 1 more]; cytidine 5'-monophosphate(2-) [PMID 3064817, 8333853, 8611500, 8920913, 9822625, 10206952 and 7 more].